DUMP biosynthesis in Halalkalibacterium halodurans (strain ATCC BAA-125 / DSM 18197 / FERM 7344 / JCM 9153 / C-125) (Bacillus halodurans)

Class: Pyrimidine metabolism

Sub-pathway: dUMP from dCTP
Step 1 of 1: dCTP deaminase, dUMP-forming, gene dcd (BH0368), UniProt Q9KFV3, EC 3.5.4.30
  dCTP + 2 H2O = dUMP + NH4(+) + diphosphate [RHEA:19205] PMID:25746996
  Cofactors: Mg(2+)
  Regulation: Inhibited by dTTP.
  Function: Bifunctional enzyme that catalyzes both the deamination of dCTP to dUTP and the hydrolysis of dUTP to dUMP without releasing the toxic dUTP intermediate.
  Evidence for the pathway: curator inference
